Kctd20 (MGI:MGI:1914239)
Organism: Mus musculus
Type: Gene Ontology causal activity model

Annotated activities:
- Kctd20 has identical protein binding; input Kctd20 [PMID 11591653]